Papain (USP)
KEGG drug D05355
Also called: Caroid (TN)

Efficacy
Enzyme (proteolytic)

Comment
See papain [EC:3.4.22.2]

Cross-references
CAS: 9001-73-4
PubChem: 47207037
NIKKAJI: J209.232H
